Pathway figure: IFN-gamma in the tumor microenvironment: dual roles in cancer progression and therapy
Paper: IFN-gamma in the tumor microenvironment: dual roles in cancer progression and therapy. Jiahui Cui, et al. EXCLI J. 2025;24(NA). PMC12598110, F3
Text mining of the figure suggests these Homo sapiens genes: JAK1, JAK2, STAT1, PRMT1, SP1, MTOR, HDAC3, IRF2

Caption: IFN-γ signaling pathways. 1. JAK-STAT pathway : (1) IFNγR: Transcriptional regulation: NFκB, EGR, and SP1 promote IFNGR mRNA transcription, while AP2 and IRF2 inhibit transcription. (2) JAK: ALPNR is essential for normal JAK function. SOCS proteins and small molecule inhibitors suppress JAK-mediated signaling. (3) STAT1: Transcriptional regulation: STAT1 promoter activity can be suppressed by methylation or activated through HDAC3-mediated deacetylation. Post-translational modifications: PIAS, A20, and CBP/TCP45 inhibit signal transduction activity by dephosphorylating p-STAT1. PRMT1 regulates STAT1 activity/stability independently of its phosphorylation state. p-STAT1 can be degraded via the proteasome pathway. 2. Non-canonical pathway : IFN-γ activates the STAT1-PI3K-Akt axis, thereby recruiting the mammalian target of rapamycin (mTOR) into interferon signaling. Additionally, the mTOR/p70S6 kinase cascade facilitates the mRNA translation of effector proteins
